Pathway: 1-deoxy-D-xylulose 5-phosphate biosynthesis
Organism: Carboxydothermus hydrogenoformans (strain ATCC BAA-161 / DSM 6008 / Z-2901)

Class: Metabolic intermediate biosynthesis

Sub-pathway: 1-deoxy-D-xylulose 5-phosphate from D-glyceraldehyde 3-phosphate and pyruvate
Step 1 of 1: 1-deoxy-D-xylulose-5-phosphate synthase, gene dxs (CHY_1985), UniProt Q3AAN0, EC 2.2.1.7
  D-glyceraldehyde 3-phosphate + pyruvate + H(+) = 1-deoxy-D-xylulose 5-phosphate + CO2 [RHEA:12605]
  Cofactors: Mg(2+), thiamine diphosphate
  Function: Catalyzes the acyloin condensation reaction between C atoms 2 and 3 of pyruvate and glyceraldehyde 3-phosphate to yield 1-deoxy-D-xylulose-5-phosphate (DXP).
  Evidence for the pathway: by sequence model
